HTR4: innate immunity interactions
Curated in InnateDB. Organism: Homo sapiens.

- HTR4 forms homodimers (physical association). coimmunoprecipitation, epithelial cell, embryonic kidney cell line, PMID 15896782
- HTR4 forms homodimers (physical association). coimmunoprecipitation, ovary, PMID 15896782